Nogalavinone/aklavinone biosynthesis, deoxynogalonate/deoxyaklanonate => nogalavinone/aklavinone
KEGG module M00781
Class: Pathway modules > Biosynthesis of terpenoids and polyketides > Type II polyketide biosynthesis

Reaction steps:
(1) Deoxynogalonate => Nogalonate. Deoxynogalonate + Oxygen <=> Nogalonate + H2O (R09327, EC 1.13.12.22); catalysed by deoxynogalonate / 12-deoxyaklanonic acid monooxygenase (snoaB, dnrG, K15941).
(2) Nogalonate => Methyl nogalonate. Nogalonate + S-Adenosyl-L-methionine <=> Methyl nogalonate + S-Adenosyl-L-homocysteine (R06675, EC 2.1.1.-); catalysed by O-methyltransferase / aklanonic acid methyltransferase (snoaC, dnrC, K15942).
(3) Methyl nogalonate => Nogalaviketone. Methyl nogalonate <=> Nogalaviketone (R09328, EC 5.5.1.26); catalysed by nogalonic acid methyl ester cyclase / aklanonic acid methyl ester cyclase (snoaL, dnrD, K15943).
(4) Nogalaviketone => Nogalavinone. Nogalaviketone + NADPH + H+ <=> Nogalavinone + NADP+ (R09329, EC 1.1.1.-); catalysed by nogalaviketone/aklaviketone reductase (snoaF, dnrE, K15944).
(5) New starting compound: 12-Deoxyaklanonic acid => Aklanonate. 12-Deoxyaklanonic acid + Oxygen <=> Aklanonate + H2O (R06679, EC 1.13.12.-); catalysed by deoxynogalonate / 12-deoxyaklanonic acid monooxygenase (snoaB, dnrG, K15941).
(6) Aklanonate => Methyl aklanonate. Aklanonate + S-Adenosyl-L-methionine <=> Methyl aklanonate + S-Adenosyl-L-homocysteine (R06680, EC 2.1.1.288); catalysed by O-methyltransferase / aklanonic acid methyltransferase (snoaC, dnrC, K15942).
(7) Methyl aklanonate => Aklaviketone. Methyl aklanonate <=> Aklaviketone (R06681, EC 5.5.1.23); catalysed by nogalonic acid methyl ester cyclase / aklanonic acid methyl ester cyclase (snoaL, dnrD, K15943).
(8) Aklaviketone => Aklavinone. Aklaviketone + NADPH + H+ <=> Aklavinone + NADP+ (R06682, EC 1.1.1.362); catalysed by nogalaviketone/aklaviketone reductase (snoaF, dnrE, K15944).

Required orthologs, block by block:
(1) deoxynogalonate / 12-deoxyaklanonic acid monooxygenase (snoaB, dnrG, K15941)
(2) O-methyltransferase / aklanonic acid methyltransferase (snoaC, dnrC, K15942)
(3) nogalonic acid methyl ester cyclase / aklanonic acid methyl ester cyclase (snoaL, dnrD, K15943)
(4) nogalaviketone/aklaviketone reductase (snoaF, dnrE, K15944)

Logical definition:
K15941 K15942 K15943 K15944

Organisms with the complete set:
  9 genomes: Bacteria 9
  Including Streptomyces pristinaespiralis, Streptomyces tirandamycinicus, Streptomyces cinereoruber, Streptomyces coeruleorubidus, Streptomyces xanthii, Streptomyces dangxiongensis

Pathways:
  Biosynthesis of type II polyketide products (map01057)
  Metabolic pathways (map01100)
  Biosynthesis of secondary metabolites (map01110)
